MNXR168477: reaction in the MetaNetX namespace

Reaction: diphosphate (MNXM11) + 12-hydroxyoctadecanoyl-CoA (MNXM145719) + AMP (MNXM728294) = ATP (MNXM3) + CoA (MNXM727276) + 12-hydroxyoctadecanoate (MNXM97643)
Mass and charge balanced.
Compounds:
- diphosphate (MNXM11; chebi:33019), HO7P2, charge -3, SMILES [H]OP(=O)([O-])OP(=O)([O-])[O-]
- 12-hydroxyoctadecanoyl-CoA (MNXM145719; chebi:84202), C39H66N7O18P3S, charge -4, SMILES CCCCCCC(O)CCCCCCCCCCC(=O)SCCNC(=O)CCNC(=O)[C@H](O)C(C)(C)COP(=O)([O-])OP(=O)([O-])OC[C@H]1O[C@@H](N2C=NC3=C2N=CN=C3N)[C@H](O)[C@@H]1OP(=O)([O-])[O-]
- AMP (MNXM728294; chebi:456215), C10H12N5O7P, charge -2, SMILES NC1=NC=NC2=C1N=CN2[C@@H]1O[C@H](COP(=O)([O-])[O-])[C@@H](O)[C@H]1O
- ATP (MNXM3; chebi:30616), C10H12N5O13P3, charge -4, SMILES NC1=NC=NC2=C1N=CN2[C@@H]1O[C@H](COP(=O)([O-])OP(=O)([O-])OP(=O)([O-])[O-])[C@@H](O)[C@H]1O
- CoA (MNXM727276; chebi:57287), C21H32N7O16P3S, charge -4, SMILES CC(C)(COP(=O)([O-])OP(=O)([O-])OC[C@H]1O[C@@H](N2C=NC3=C2N=CN=C3N)[C@H](O)[C@@H]1OP(=O)([O-])[O-])[C@@H](O)C(=O)NCCC(=O)NCCS
- 12-hydroxyoctadecanoate (MNXM97643; chebi:84201), C18H35O3, charge -1, SMILES CCCCCCC(O)CCCCCCCCCCC(=O)[O-]

The same reaction in each source database:
- Rhea 44216: 12-hydroxyoctadecanoate + ATP + CoA = 12-hydroxyoctadecanoyl-CoA + AMP + diphosphate
